Mitochondrial pathway: Mitochondrial membrane
Species: Homo sapiens
Database: MitoCarta3.0 (Rath et al. 2021, PMID:33174596)
Parent terms: is a MitoCarta3.0 mitochondrial proteome

Members (34):
COMTD1 MTFP1 ABCD3 ADCY10 DCAKD DHRS7B SPTLC2 MGARP MTFR2 PRXL2A ABCD1 IFI27 COXFA4L3 CCDC127 ABCA9 RDH14 PLGRKT AIFM2 STOM ARMCX2 TMEM205 HTATIP2 GPAM MTFR1 TDRKH
ABCD2 ARMCX6 ALDH3A2 DNAJC4 ASPNAT MGST1 PEX11B LETMD1 COMT
